Glycated Hemoglobin
Rattus norvegicus, Comparative Toxicogenomics Database, MeSH D006442

Effects on cell and tissue processes:
- [bisphenol A results in increased protein glycosylation] which results in increased abundance of Glycated Hemoglobin, in Serum (PMID 32339907)
